Excitatory amino acid transporter 1 (gene SLC1A3, UniProt P43003, HMDBP03133, locus 5p13); also called GLAST-1, Sodium-dependent glutamate/aspartate transporter 1, Solute carrier family 1 member 3

Organism: Homo sapiens
Location: Membrane; Multi-pass membrane protein
General function: Involved in sodium:dicarboxylate symporter activity
Specific function: Transports L-glutamate and also L- and D-aspartate. Essential for terminating the postsynaptic action of glutamate by rapidly removing released glutamate from the synaptic cleft. Acts as a symport by cotransporting sodium
Domains: SDF (PF00375)

Associated metabolites:
Sodium; L-Glutamic acid (PMID 16855093, 17088867, 16959378)

Gene Ontology:
Component: membrane; cell part
Function: sodium:dicarboxylate symporter activity; dicarboxylic acid transmembrane transporter activity; carboxylic acid transmembrane transporter activity; organic acid transmembrane transporter activity; substrate-specific transmembrane transporter activity; transmembrane transporter activity; transporter activity
Process: dicarboxylic acid transport; carboxylic acid transport; organic acid transport; transport; establishment of localization

References:
PMID 14702039, PMID 18669648, PMID 7521911, PMID 8218410, PMID 8123008, PMID 8647279, PMID 16116111